Synchronized redox regulation of cysteine residues throughout canonical EGF signaling pathways at 15 and 30 minutes
Spatial and temporal alterations in protein structure by EGF regulate cryptic cysteine oxidation. Jessica B. Behring, et al. Sci Signal. ;13(615):eaay7315. PMC7263378, F4

Select enriched canonical pathways from IPA downstream of EGFR are pictured. All genes with a significantly regulated cysteine residue are colored green. P < 0.05 based one-way ANOVA with Dunnett’s post-hoc test, N=3 independent biological replicates. Proteins detected but not significantly oxidized by EGF are filled in grey and those undetected, but important for continuity of a pathway, were left unfilled. EGF redox dynamics over 60 minutes for significantly changing peptides in each pathway are represented in heatmaps.

Text mining of the figure suggests these Homo sapiens genes: TIMP1, TIMP2, MMP2, RHO, EGF, EGFR, LRP1, CDH1, DNM2, ARF6, NME1, GRB2, SRC, CTNNB1, CDCA2, APC, CD55, MTOR, RPS6, ACP1, PAIP1, CFL1, TP53, BAD, ELF4, CAD
